Organism: Caenorhabditis elegans

Member: Delta(9)-fatty-acid desaturase fat-5, gene fat-5, UniProt G5ED44, EC 1.14.19.-
  hexadecanoyl-CoA + 2 Fe(II)-[cytochrome b5] + O2 + 2 H(+) => (9Z)-hexadecenoyl-CoA + 2 Fe(III)-[cytochrome b5] + 2 H2O [RHEA:36931] PMID:10872837, PMID:16839188, PMID:29237573
  tetradecanoyl-CoA + 2 Fe(II)-[cytochrome b5] + O2 + 2 H(+) => (9Z)-tetradecenoyl-CoA + 2 Fe(III)-[cytochrome b5] + 2 H2O [RHEA:36939] PMID:10872837
  heptadecanoyl-CoA + 2 Fe(II)-[cytochrome b5] + O2 + 2 H(+) => (9Z)-heptadecenoyl-CoA + 2 Fe(III)-[cytochrome b5] + 2 H2O [RHEA:36951] PMID:10872837
  pentadecanoyl-CoA + 2 Fe(II)-[cytochrome b5] + O2 + 2 H(+) => (9Z)-pentadecenoyl-CoA + 2 Fe(III)-[cytochrome b5] + 2 H2O [RHEA:36955] PMID:10872837
  Location: Membrane; Multi-pass membrane protein
  Evidence for the pathway: curator inference (PMID:16839188, PMID:29237573)
Member: Delta(9)-fatty-acid desaturase fat-6, gene fat-6, UniProt G5EGN2, EC 1.14.19.-, 1.14.19.1
  octadecanoyl-CoA + 2 Fe(II)-[cytochrome b5] + O2 + 2 H(+) => (9Z)-octadecenoyl-CoA + 2 Fe(III)-[cytochrome b5] + 2 H2O [RHEA:19721] PMID:10872837, PMID:16839188, PMID:29237573
  hexadecanoyl-CoA + 2 Fe(II)-[cytochrome b5] + O2 + 2 H(+) => (9Z)-hexadecenoyl-CoA + 2 Fe(III)-[cytochrome b5] + 2 H2O [RHEA:36931] PMID:10872837, PMID:16839188
  heptadecanoyl-CoA + 2 Fe(II)-[cytochrome b5] + O2 + 2 H(+) => (9Z)-heptadecenoyl-CoA + 2 Fe(III)-[cytochrome b5] + 2 H2O [RHEA:36951] PMID:10872837
  (11E)-octadecenoyl-CoA + 2 Fe(II)-[cytochrome b5] + O2 + 2 H(+) => (9Z,11E)-octadecadienoyl-CoA + 2 Fe(III)-[cytochrome b5] + 2 H2O [RHEA:36935] PMID:10872837
  Location: Membrane; Multi-pass membrane protein
  Function: Delta(9)-fatty acid desaturase that acts preferentially on stearoyl-CoA (octadecanoyl-CoA) producing the monounsaturated oleoyl-CoA ((9Z)-octadecenoyl-CoA), one of the most abundant monounsaturated fatty acid in Caenorhabditis elegans phospholipids and triacylglycerols. Also acts on palmitoyl-CoA (hexadecanoyl-CoA), heptadecanoyl-CoA and (11E)-octadecenoyl-CoA (trans-vaccenoyl-CoA), the monounsaturated fatty acids (MUFAs) produced are further used as substrates to synthesize polyunsaturated fatty acids (PUFAs) by several other desaturases and elongases (PubMed:10872837, PubMed:16839188, PubMed:29237573). Unlike plants, Caenorhabditis elegans desaturases seem to use fatty acyl-CoAs as substrates (By similarity).
  Evidence for the pathway: curator inference (PMID:16839188, PMID:29237573)
Member: Delta(9)-fatty-acid desaturase fat-7, gene fat-7, UniProt G5EGH6, EC 1.14.19.-, 1.14.19.1
  octadecanoyl-CoA + 2 Fe(II)-[cytochrome b5] + O2 + 2 H(+) => (9Z)-octadecenoyl-CoA + 2 Fe(III)-[cytochrome b5] + 2 H2O [RHEA:19721] PMID:10872837, PMID:16839188, PMID:29237573
  hexadecanoyl-CoA + 2 Fe(II)-[cytochrome b5] + O2 + 2 H(+) => (9Z)-hexadecenoyl-CoA + 2 Fe(III)-[cytochrome b5] + 2 H2O [RHEA:36931] PMID:10872837, PMID:16839188
  heptadecanoyl-CoA + 2 Fe(II)-[cytochrome b5] + O2 + 2 H(+) => (9Z)-heptadecenoyl-CoA + 2 Fe(III)-[cytochrome b5] + 2 H2O [RHEA:36951] PMID:10872837
  (11E)-octadecenoyl-CoA + 2 Fe(II)-[cytochrome b5] + O2 + 2 H(+) => (9Z,11E)-octadecadienoyl-CoA + 2 Fe(III)-[cytochrome b5] + 2 H2O [RHEA:36935] PMID:10872837
  Location: Membrane; Multi-pass membrane protein
  Function: Delta(9)-fatty acid desaturase that acts preferentially on stearoyl-CoA (octadecanoyl-CoA) producing the monounsaturated oleoyl-CoA ((9Z)-octadecenoyl-CoA), one of the most abundant monounsaturated fatty acid in Caenorhabditis elegans phospholipids and triacylglycerols (PubMed:10872837, PubMed:16839188, PubMed:29237573). Also acts on palmitoyl-CoA (hexadecanoyl-CoA), heptadecanoyl-CoA and (11E)-octadecenoyl-CoA (trans-vaccenoyl-CoA), the monounsaturated fatty acids (MUFAs) produced are further used by several other desaturases and elongases as substrates to synthesize polyunsaturated fatty acids (PUFAs) endogenously (PUFAs are essential for membrane structure and many cellular and physiological processes) (PubMed:10872837, PubMed:16839188, PubMed:29237573). Unlike plants, Caenorhabditis elegans desaturases seem to use fatty acyl-CoAs as substrates (By similarity). Partially inhibits expression of genes involved in beta-oxidation, such as ech-1 and acs-2, perhaps signaling via the actions of one of its fatty acid products (PubMed:15719061). May form part of a negative feedback loop with the transcription factor nhr-49 to limit beta-oxidation, in which nhr-49 stimulates expression of fat-7 and acs-2, and in turn fat-7 indirectly inhibits acs-2 and other genes also involved in beta-oxidation (PubMed:15719061).
  Evidence for the pathway: curator inference (PMID:16839188, PMID:29237573)

Pathway: monounsaturated fatty acid biosynthesis (lipid metabolism) in Caenorhabditis elegans.
